Reaction: AH2 + (5Z,8Z,11Z,14Z)-eicosatetraenoate + 2 O2 = A + prostaglandin H2 + H2O
Not balanced or not checked.

The same reaction in each source database:
- ModelSEED: 2 O2 + Arachidonate + AH2 = H2O + Prostaglandin H2 + A

Names: Arachidonate,reduced acceptor:oxygen oxidoreductase; R01599; prostaglandin-endoperoxide synthase
EC numbers: 1.14.99.1 (prostaglandin-endoperoxide synthase)
Source identifiers: ModelSEED rxn06021
MetaNetX MNXR189463
